MNXR181790: aldehyde dehydrogenase [NAD(P)+]

Reaction: octadecanoate + NADPH = NADP(+) + cis-9-octadecenal + H2O
Not balanced or not checked.
Compounds:
- octadecanoate (MNXM236; chebi:25629), C18H35O2, charge -1, SMILES CCCCCCCCCCCCCCCCCC(=O)[O-]
- NADPH (MNXM738702; chebi:57783), C21H26N7O17P3, charge -4, SMILES NC(=O)C1=CN([C@@H]2O[C@H](COP(=O)([O-])OP(=O)([O-])OC[C@H]3O[C@@H](N4C=NC5=C4N=CN=C5N)[C@H](OP(=O)([O-])[O-])[C@@H]3O)[C@@H](O)[C@H]2O)C=CC1
- NADP(+) (MNXM5; chebi:58349), C21H25N7O17P3, charge -3, SMILES NC(=O)C1=CC=C[N+]([C@@H]2O[C@H](COP(=O)([O-])OP(=O)([O-])OC[C@H]3O[C@@H](N4C=NC5=C4N=CN=C5N)[C@H](OP(=O)([O-])[O-])[C@@H]3O)[C@@H](O)[C@H]2O)=C1
- cis-9-octadecenal (MNXM737572; metacycM:CPD-12667), C18H34O, charge 0, SMILES CCCCCCCC/C=C\CCCCCCCC=O
- H2O (WATER; mnx:WATER), H2O, charge 0, SMILES [H]O[H]
EC numbers: 1.2.1.5 (aldehyde dehydrogenase [NAD(P)(+)])

The same reaction in each source database:
- ModelSEED rxn36473 (aldehyde dehydrogenase [NAD(P)+]; ALDEHYDE-DEHYDROGENASE-NADORNOP+-RXN.c.metaexp.CPD-12667_NADP_NADPH_STEARIC_ACID; ALDH; aldehyde:NAD(P)+ oxidoreductase): H2O + NADP + 9-octadecenal = NADPH + ocdca
